SUMO1-SUA1-UBA2 complex

Organism: Homo sapiens

Subunits
SUMO-activating enzyme subunit 1 (SAE1, UniProt Q9UBE0). The heterodimer acts as a E1 ligase for SUMO1, SUMO2, SUMO3, and probably SUMO4. It mediates ATP-dependent activation of SUMO proteins followed by formation of a thioester bond between a SUMO protein and a conserved active site cysteine residue on UBA2/SAE2
Small ubiquitin-related modifier 1 (SUMO1, UniProt P63165). Ubiquitin-like protein that can be covalently attached to proteins as a monomer or a lysine-linked polymer. Covalent attachment via an isopeptide bond to its substrates requires prior activation by the E1 complex SAE1-SAE2 and linkage to the E2 enzyme UBE2I, and can be promoted by E3 ligases such as PIAS1-4, RANBP2 or CBX4. This post-translational modification on lysine residues of proteins plays a crucial role in a number of cellular processes such as nuclear transport, DNA replication and repair, mitosis and signal transduction. Involved for instance in targeting RANGAP1 to the nuclear pore complex protein RANBP2. Polymeric SUMO1 chains are also susceptible to polyubiquitination which functions as a signal for proteasomal degradation of modified proteins. May also regulate a network of genes involved in palate development.
SUMO-activating enzyme subunit 2 (UBA2, UniProt Q9UBT2), EC 6.3.2.-. The heterodimer acts as a E1 ligase for SUMO1, SUMO2, SUMO3, and probably SUMO4. It mediates ATP-dependent activation of SUMO proteins followed by formation of a thioester bond between a SUMO protein and a conserved active site cysteine residue on UBA2/SAE2